Automatic matches of the figure's words to Homo sapiens gene names (unchecked): MAP2, NAGK, BDNF

Caption: Mechanism of TASE and thymol supplementation in neuronal differentiation and outgrowth effect. TASE and thymol supplementation upregulate the brain-derived neurotrophic factor (BDNF), which follows the TrkB-mediated downstream signaling pathway. Mitogen-activated protein kinase protein (MAPK) is phosphorylated, leading to upregulation of cyclic AMP-responsive element binding protein (CREB) family. CREB family of transcription factors upregulates microtubule-associated protein (MAP2) synthesis. Meanwhile, thymol also upregulates N-acetylglucosamine kinase, which is an enzyme of hexosamine biosynthetic pathway (HBP) which eventually upregulates the synthesis of O-linked β-N-acetylglucosamine (O-GlcNac). Addition of O-GlcNac using O-GlcNAc transferase (OGT) promotes stabilization of MAP2-regulated microtubule assembly. Moreover, MAP2 proteins with modified serine or threonine residues close to phosphorylation sites might be prone to O-GlcNac modification. Cross-linking of microtubules is significantly upregulated, along with NAGK-mediated cargo transport mechanism on the microtubule, finally leading to rapid elongation of dendrites and axons
Paper: Neuronal Differentiation and Outgrowth Effect of Thymol in Trachyspermum ammi Seed Extract via BDNF/TrkB Signaling Pathway in Prenatal Maternal Supplementation and Primary Hippocampal Culture. Binod Timalsina, et al. Int J Mol Sci. 2023 May;24(10). PMC10218397, F9
Pathway figure: TASE and thymol supplementation in neuronal differentiation and outgrowth effect
